Regulon: whiB4 regulon
Species: Corynebacterium glutamicum ATCC 13032
Database: CoryneRegNet 7
Regulator gene: cg0337

Repressed targets (10):
- cg0404: experimental, PMID 19016879, 25549620
Operon starting at cg1218
  - cg1214: predicted, PMID 19016879
  - nadC (cg1215): predicted, PMID 19016879
  - nadA (cg1216): predicted, PMID 19016879
  - cg1218: predicted, PMID 19016879
- cg2342: predicted, PMID 19016879
- cg3405: predicted, PMID 19016879
- trxB (cg3422): predicted, PMID 19016879
Operon starting at cg3423
  - trxC (cg3423): predicted, PMID 19016879
  - cwlM (cg3424): predicted, PMID 19016879
